NADH to cytochrome bd oxidase electron transfer I

Source: MetaCyc pathway diagram

Processes:
1. NADH + UQ + 5 H+ => 4 H+ [extracellular region] + NAD+ + UQH2
   catalysed by: NDH-1 (NuoE, NuoM, NuoI, NuoN, NuoL, NuoK, NuoG, NuoH, NuoA, NuoF, NuoB, NuoJ, NuoC) (needs or is activated by Mg2+ [plasma membrane], a [4Fe-4S] iron-sulfur cluster [plasma membrane], Ca2+ [plasma membrane], a [2Fe-2S] iron-sulfur cluster [plasma membrane], FMN [plasma membrane], K+ [plasma membrane]) (inhibited by capsaicin [plasma membrane], 3-undecyl-2-hydroxyl-1,4-naphthoquinone [plasma membrane], o-phenanthroline [plasma membrane], NAD+ [plasma membrane], piericidin A [plasma membrane], myxothiazol [plasma membrane], La3+ [plasma membrane], Zn2+ [plasma membrane]); NDH-1S (CupA, proton-translocating NADH-quinone oxidoreductase, subunit NdhD3, CupS, proton-translocating NADH-quinone oxidoreductase, subunit NdhF3); NDH-1L (NdhN, NdhE, NdhA, NdhH, proton-translocating NADH-quinone oxidoreductase, subunit NdhF1, NdhL, NdhC, proton-translocating NADH-quinone oxidoreductase, subunit NdhD1, NdhK, NdhI, NdhJ, NdhG, NdhB, NdhM); NADH-ubiquinone oxidoreductase (NADH-ubiquinone oxidoreductase PDSW subunit, NADH-ubiquinone oxidoreductase B 17.2 kDa subunit, NADH-ubiquinone oxidoreductase subunit, NADH-ubiquinone oxidoreductase 51 kDa subunit, NADH-ubiquinone oxidoreductase MWFE subunit, NADH-ubiquinone oxidoreductase B 14 kDa subunit, NADH-ubiquinone oxidoreductase 27kDa subunit, NADH-ubiquinone oxidoreductase subunit, NADH-ubiquinone oxidoreductase 23 kDa subunit, NADH-ubiquinone oxidoreductase B 16.6 kDa subunit, NADH-ubiquinone oxidoreductase 39 kDa subunit, NADH-ubiquinone oxidoreductase subunit, NADH-ubiquinone oxidoreductase subunit, NADH-ubiquinone oxidoreductase chain 5, NADH-ubiquinone oxidoreductase 15 kDa subunit, NADH-ubiquinone oxidoreductase subunit, NADH-ubiquinone oxidoreductase B 18 kDa subunit, NADH-ubiquinone oxidoreductase subunit, NADH-ubiquinone oxidoreductase 49kDa subunit, NADH-ubiquinone oxidoreductase 18/21 kDa subunit, NADH-ubiquinone oxidoreductase 75 kDa subunit, NADH-ubiquinone oxidoreductase B 13 subunit, NADH-ubiquinone oxidoreductase 24 kDa subunit, NADH-ubiquinone oxidoreductase subunit, NADH-ubiquinone oxidoreductase chain 1, NADH-ubiquinone oxidoreductase subunit, NADH-ubiquinone oxidoreductase 20.9 kDa subunit, NADH-ubiquinone oxidoreductase 20 kDa subunit, NADH-ubiquinone oxidoreductase subunit, NADH-ubiquinone oxidoreductase subunit) (needs or is activated by rotenone [mitochondrial membrane part], amobarbital [mitochondrial membrane part]); NDH-1M (NdhK, NdhI, NdhJ, NdhG, NdhB, NdhM, NdhN, NdhE, NdhA, NdhH, NdhL, NdhC)
2. O2 + 4 H+ + 2 UQH2 [plasma membrane] => 2 UQ [plasma membrane] + 2 H2O + 4 H+ [outer membrane-bounded periplasmic space]
   catalysed by: CbdAB (AppB, AppC); cytochrome bd-I ubiquinol oxidase (CydA, CydX, CydB) (needs or is activated by heme d [plasma membrane], ferroheme b [plasma membrane], a phospholipid [plasma membrane]) (inhibited by piericidin A [plasma membrane], azide [plasma membrane], hydroxylamine [plasma membrane], potassium cyanide [plasma membrane], a gramicidin [plasma membrane], hydroxyquinoline N oxide [plasma membrane])

Identifier: PWY0-1334
